H3K36 methylation enabled by setd2 Drer
GO-CAM causal activity model. Organism: Danio rerio.
Gene products: setd2

Activities:
1. histone H3K36 methyltransferase activity, enabled by setd2 [PMID 33088589]
Other statements:
- histone H3K36 methyltransferase activity
- setd2